Caption: The potential effect of metformin (MET) on complex regulatory mechanisms of PRODH/POX-dependent apoptosis/survival linking glycolysis, TCA, urea cycles, pentose phosphate pathway, proline cycle (synthesis and degradation), collagen biosynthesis and degradation and prolidase. α-KG—α-ketoglutarate, AcetyloCoA—acetyl coenzyme A, Ala—alanine, Arg—arginine, ATP—adenosine triphosphate, crPOX—CRISPER for POX, Cys—cysteine, Gln-glutamine, Glu- glutamic acid, G6P—glucose-6-phosphate, Gly—glycine, Gly-Pro—glycyl-proline, Ile—isoleucine, LDH—lactate dehydrogenase, Leu—leucine, NADP+—nicotinamide adenine dinucleotide phosphate, NADPH—reduced form of NADP+, PEP—phosphoenolpyruvate, PYR kinase—pyruvate kinase, Orn—ornithine, PKM2—pyruvate kinase M2, Pro—proline, POX—proline dehydrogenase/oxidase, P5CR—1-pyrroline-5-carboxylate reductase, P5C—1-pyrroline-5-carboxylate, ROS—reactive oxygen species, Ser—serine, TCA—tricarboxylic acid cycle, Thr—threonine, Trp—tryptophan.
Paper: Metformin Treatment or PRODH/POX-Knock out Similarly Induces Apoptosis by Reprograming of Amino Acid Metabolism, TCA, Urea Cycle and Pentose Phosphate Pathway in MCF-7 Breast Cancer Cells. Thi Yen Ly Huynh, et al. Biomolecules. 2021 Dec;11(12):1888. PMC8699520, F2
Pathway figure: Metformin Treatment or PRODH/POX-Knock out Similarly Induces Apoptosis by Reprograming of Amino Acid Metabolism, TCA, Urea Cycle and Pentose Phosphate Pathway in MCF-7 Breast Cancer Cells
